Lung pathology of COVID-19
Organism: Homo sapiens. WikiPathways WP5146.
Classified as: COVID-19; epithelial cell

This pathway is based on figure 4 of Ref 1

Beginning of a pathway on the Lung Pathology of COVID-19 based on a figure in a paper (Reference 1)

Interactions:
- (TLR8, TLR7, TLR3) stimulates TBK1 (PMID 33132005)
- TBK1 stimulates IRF3 (PMID 33132005)
- TBK1 stimulates NFKB1 (PMID 33132005)
- IRF3 -> IRF3 [nucleus] (dashed line)
- NFKB1 -> NFKB1 [nucleus] (dashed line)
- DDX58 (RIGI) stimulates MAVS (PMID 33132005)
- MAVS stimulates TBK1 (PMID 33132005)
- IFIH1 stimulates MAVS (PMID 33132005)
- CGAS stimulates STING1 [golgi apparatus] (PMID 33132005)
- STING1 [golgi apparatus] stimulates TBK1 (PMID 33132005)
- (IRF3, NFKB1) stimulates (IL6, CCL2, TNF, IFN-I, CXCL10, IFN-II, IL1B, CSF2, IL18, CXCL8, CXCL9, CXCL11) (PMID 33132005)
- (IL6, CCL2, TNF, IFN-I, CXCL10, IFN-II, IL1B, CSF2, IL18, CXCL8, CXCL9, CXCL11) stimulates Cell death

Genes and proteins (20): IL6, CCL2, CGAS, TLR8, IFIH1, RIGI, TNF, CXCL10, TLR7, TLR3, MAVS, NFKB1, IL1B, STING1, CSF2, IL18, CXCL9, TBK1, CXCL11, IRF3

Metabolites: CXCL8

Diagram labels: SARS-CoV-2; Increased in serum and bronchoalveolar lavage fluid; Nucleus; Airway epithelial cell
References:
- Harrison AG et al. (2020) Mechanisms of SARS-CoV-2 Transmission and Pathogenesis. Trends Immunol. PMID 33132005